EC 2.7.1.31: glycerate 3-kinase

Reaction catalysed:
- (R)-glycerate + ATP = (2R)-3-phosphoglycerate + ADP + H(+)
Class: Transferases (EC 2.-.-.-) > Transferring phosphorus-containing groups (EC 2.7.-.-) > Phosphotransferases with an alcohol group as acceptor (EC 2.7.1.-)
Rhea reactions: (R)-glycerate + ATP = (2R)-3-phosphoglycerate + ADP + H(+) (RHEA:23516)
Cofactors recorded on its proteins: Mg(2+) (1), Co(2+) (1), Mn(2+) (1), Fe(2+) (1), Ca(2+) (1)
Pathways recorded on its proteins:
- Organic acid metabolism; glycolate degradation; 3-phospho-D-glycerate from glycolate (1)
- Photosynthesis; photorespiration; 3-phospho-D-glycerate from glycine (1)

Swiss-Prot proteins (15 in 15 organisms):
- Arabidopsis thaliana (Mouse-ear cress): GLYK (Q944I4)
- Bacillus cereus (strain ATCC 10987 / NRS 248): glxK (Q9XBL1)
- Bacillus subtilis (strain 168): glxK (P42100)
- Bos taurus (Bovine): GLYCTK (Q2KJF7)
- Danio rerio (Zebrafish) (Brachydanio rerio): glyctk (Q08BL7)
- Drosophila melanogaster (Fruit fly): Glyctk (Q9VQC4)
- Escherichia coli (strain K12): glxK (P77364)
- Haemophilus influenzae (strain ATCC 51907 / DSM 11121 / KW20 / Rd): glxK (P44507)
- Halalkalibacterium halodurans (strain ATCC BAA-125 / DSM 18197 / FERM 7344 / JCM 9153 / C-125) (Bacillus halodurans): glxK (Q9Z9P2)
- Homo sapiens (Human): GLYCTK (Q8IVS8)
- Macaca fascicularis (Crab-eating macaque) (Cynomolgus monkey): GLYCTK (Q9BE01)
- Mus musculus (Mouse): Glyctk (Q8QZY2)
- Neisseria meningitidis serogroup A / serotype 4A (strain DSM 15465 / Z2491): glxK (P57098)
- Neisseria meningitidis serogroup B (strain ATCC BAA-335 / MC58): glxK (P57099)
- Rattus norvegicus (Rat): Glyctk (Q0VGK3)
